Organism: Homo sapiens
Source: UniProt tissue, tissue

Members (2):
SLC38A1, SLC38A2

Category: Other non-neuronal cells